hemicellulose degradation locus of Flavobacterium johnsoniae (PUL0481)

Experimentally studied polysaccharide utilization locus (dbCAN-PUL).
Substrate: hemicellulose
Direction: degradation
Organism: Flavobacterium johnsoniae
Genome: NC_009441.1 , 4597112-4630944
Loci: Fjoh_3870-Fjoh_3883
Evidence: growth assay, enzyme activity assay
PMID: 19717629+32266006
CAZyme families: GH97,GH3,GH43|GH43_10|CBM22,GH146,GH115,GH43_12,GH3
Paper: Novel features of the polysaccharide-digesting gliding bacterium Flavobacterium johnsoniae as revealed by genome sequence analysis. 19717629, Appl Environ Microbiol. 2009 Nov;75(21):6864-75. doi: 10.1128/AEM.01495-09. Epub 2009 Aug 28.

The 6.10-Mb genome sequence of the aerobic chitin-digesting gliding bacterium Flavobacterium johnsoniae (phylum Bacteroidetes) is presented. F. johnsoniae is a model organism for studies of bacteroidete gliding motility, gene regulation, and biochemistry. The mechanism of F. johnsoniae gliding is novel, and genome analysis confirms that it does not involve well-studied motility organelles, such as flagella or type IV pili. The motility machinery is composed of Gld proteins in the cell envelope that are thought to comprise the "motor" and SprB, which is thought to function as a cell surface adhesin that is propelled by the motor. Analysis of the genome identified genes related to sprB that may encode alternative adhesins used for movement over different surfaces. Comparative genome analysis revealed that some of the gld and spr genes are found in nongliding bacteroidetes and may encode components of a novel protein secretion system. F. johnsoniae digests proteins, and 125 predicted peptidases were identified. F. johnsoniae also digests numerous polysaccharides, and 138 glycoside hydrolases, 9 polysaccharide lyases, and 17 carbohydrate esterases were predicted. The unexpected ability of F. johnsoniae to digest hemicelluloses, such as xylans, mannans, and xyloglucans, was predicted based on the genome analysis and confirmed experimentally. Numerous predicted cell surface proteins related to Bacteroides thetaiotaomicron SusC and SusD, which are likely involved in binding of oligosaccharides and transport across the outer membrane, were also identified. Genes required for synthesis of the novel outer membrane flexirubin pigments were identified by a combination of genome analysis and genetic experiments. Genes predicted to encode components of a multienzyme nonribosomal peptide synthetase were identified, as were novel aspects of gene regulation. The availability of techniques for genetic manipulation allows rapid exploration of the features identified for the polysaccharide-digesting gliding bacteroidete F. johnsoniae.

Genes in order:

FJOH_RS20040, 1-1494 (-): transporter, TC 8.A.46.1.3
FJOH_RS20045, 1506-4514 (-): transporter, TC 1.B.14.6.1
FJOH_RS20050, 5066-9187 (-): transcription factor, HTH_AraC,HTH_AraC,DBD-SUPERFAMILY + 0036286,DBD-SUPERFAMILY + 0035607
FJOH_RS20055, 9282-11225 (-): CAZyme, GH97
FJOH_RS20060, 11286-13880 (-): CAZyme, GH3
FJOH_RS20065, 13923-15479 (-): CAZyme, GH43 + GH43_10 + CBM22
FJOH_RS20070, 15512-17731 (-): CAZyme, GH146
FJOH_RS20075, 17828-20353 (-): CAZyme, GH115
FJOH_RS20085, 22110-23354 (-)
FJOH_RS20090, 23410-25125 (-): CAZyme, GH43_12
FJOH_RS20095, 25271-27211 (-)
FJOH_RS20100, 27224-30316 (-): transporter, TC 1.B.14.6.1
FJOH_RS20105, 31206-33833 (+): CAZyme, GH3